Tazemetostat Predicted Metabolism Pathway (SMP0174872, PW176555)

Organism: Homo sapiens
Category: Metabolic

Description
Metabolites of Tazemetostat are predicted with biotransformer.

Proteins
Cytochrome P450 3A4 (CYP3A4, P08684); Cytochrome P450 1A2 (CYP1A2, P05177)

Compounds and other labels in the diagram
Liver

References
PMID 35536252, PMID 11181494, PMID 3460094, PMID 3267210, PMID 2575218, PMID 3755823, PMID 3462722